MNXR157406: Fatty Acid Beta Oxidation (C6->C4), Peroxisomal

Reaction: NADH + acetyl-CoA + butanoyl-CoA + H(+) + H2O2 = hexanoyl-CoA + CoA + O2 + NAD(+) + H2O
Mass and charge balanced.
Compounds:
- NADH (MNXM10; chebi:57945), C21H27N7O14P2, charge -2, SMILES NC(=O)C1=CN([C@@H]2O[C@H](COP(=O)([O-])OP(=O)([O-])OC[C@H]3O[C@@H](N4C=NC5=C4N=CN=C5N)[C@H](O)[C@@H]3O)[C@@H](O)[C@H]2O)C=CC1
- acetyl-CoA (MNXM1104266; chebi:57288), C23H34N7O17P3S, charge -4, SMILES CC(=O)SCCNC(=O)CCNC(=O)[C@H](O)C(C)(C)COP(=O)([O-])OP(=O)([O-])OC[C@H]1O[C@@H](N2C=NC3=C2N=CN=C3N)[C@H](O)[C@@H]1OP(=O)([O-])[O-]
- butanoyl-CoA (MNXM1104300; chebi:57371), C25H38N7O17P3S, charge -4, SMILES CCCC(=O)SCCNC(=O)CCNC(=O)[C@H](O)C(C)(C)COP(=O)([O-])OP(=O)([O-])OC[C@H]1O[C@@H](N2C=NC3=C2N=CN=C3N)[C@H](O)[C@@H]1OP(=O)([O-])[O-]
- H(+) (MNXM1; mnx:PROTON), H, charge 1, SMILES [H+]
- H2O2 (MNXM732620; chebi:16240), H2O2, charge 0, SMILES [H]OO[H]
- hexanoyl-CoA (MNXM1103616; chebi:62620), C27H42N7O17P3S, charge -4, SMILES CCCCCC(=O)SCCNC(=O)CCNC(=O)[C@H](O)C(C)(C)COP(=O)([O-])OP(=O)([O-])OC[C@H]1O[C@@H](N2C=NC3=C2N=CN=C3N)[C@H](O)[C@@H]1OP(=O)([O-])[O-]
- CoA (MNXM727276; chebi:57287), C21H32N7O16P3S, charge -4, SMILES CC(C)(COP(=O)([O-])OP(=O)([O-])OC[C@H]1O[C@@H](N2C=NC3=C2N=CN=C3N)[C@H](O)[C@@H]1OP(=O)([O-])[O-])[C@@H](O)C(=O)NCCC(=O)NCCS
- O2 (MNXM735438; chebi:15379), O2, charge 0, SMILES O=O
- NAD(+) (MNXM8; chebi:57540), C21H26N7O14P2, charge -1, SMILES NC(=O)C1=CC=C[N+]([C@@H]2O[C@H](COP(=O)([O-])OP(=O)([O-])OC[C@H]3O[C@@H](N4C=NC5=C4N=CN=C5N)[C@H](O)[C@@H]3O)[C@@H](O)[C@H]2O)=C1
- H2O (WATER; mnx:WATER), H2O, charge 0, SMILES [H]O[H]

The same reaction in each source database:
- BiGG FAOXC6C4x (Fatty Acid Beta Oxidation (C6->C4), Peroxisomal): Acetyl-CoA + Hydrogen peroxide + H+ + Nicotinamide adenine dinucleotide - reduced + Butanoyl-CoA = Coenzyme A + H2O H2O + Nicotinamide adenine dinucleotide + O2 O2 + Hexanoyl-CoA (n-C6:0CoA)
- VMH FAOXC6C4x: Nicotinamide adenine dinucleotide + Coenzyme A + O2 + Water + Hexanoyl-CoA (n-C6:0CoA) => h + Nicotinamide adenine dinucleotide - reduced + Acetyl-CoA + Hydrogen peroxide + Butanoyl-CoA
